Model depicting the mechanisms by which TIEG1 modulates canonical Wnt pathway activity in osteoblasts
TIEG1 modulates β-catenin sub-cellular localization and enhances Wnt signaling in bone. Malayannan Subramaniam, et al. Nucleic Acids Res. 2017 May 19;45(9):5170-5182. PMC5435970, F7

Possible Homo sapiens genes, matched automatically to the figure's text: LRP5, LRP6, GSK3B, APC, LEF1
